cytochrome P450 family 104
KEGG ortholog K21034
Symbol: virH2, CYP104

## Functional classification
KEGG Orthology (KO) > Brite Hierarchies > Protein families: metabolism > Cytochrome P450
Cytochrome P450 > Cytochrome P450, bacteria type > CYP104 family

## Cross-references
COG: COG2124

## References
Kanemoto RH et al. Nucleotide sequence and analysis of the plant-inducible locus pinF from Agrobacterium tumefaciens. J Bacteriol 171:2506-12 (1989) PMID:2708311
